Reaction: NADH + 4-Ethylthio-2-oxobutanoate + NH4(+) = L-ethionine + NAD(+) + H2O
Mass and charge balanced.
Compounds:
- NADH (MNXM10; chebi:57945), C21H27N7O14P2, charge -2, SMILES NC(=O)C1=CN([C@@H]2O[C@H](COP(=O)([O-])OP(=O)([O-])OC[C@H]3O[C@@H](N4C=NC5=C4N=CN=C5N)[C@H](O)[C@@H]3O)[C@@H](O)[C@H]2O)C=CC1
- 4-Ethylthio-2-oxobutanoate (MNXM166356; sabiorkM:23743), C6H10O3S, charge 0, SMILES CCSCCC(=O)C(=O)O
- NH4(+) (MNXM729302; chebi:28938), H4N, charge 1, SMILES [H][N+]([H])([H])[H]
- L-ethionine (MNXM17589; chebi:4886), C6H13NO2S, charge 0, SMILES CCSCC[C@H](N)C(=O)O
- NAD(+) (MNXM8; chebi:57540), C21H26N7O14P2, charge -1, SMILES NC(=O)C1=CC=C[N+]([C@@H]2O[C@H](COP(=O)([O-])OP(=O)([O-])OC[C@H]3O[C@@H](N4C=NC5=C4N=CN=C5N)[C@H](O)[C@@H]3O)[C@@H](O)[C@H]2O)=C1
- H2O (WATER; mnx:WATER), H2O, charge 0, SMILES [H]O[H]

The same reaction in each source database:
- SABIO-RK: NAD+ + H2O + L-Ethionine = NADH + NH3 + 4-Ethylthio-2-oxobutanoate

Names: phenylalanine dehydrogenase
EC numbers: 1.4.1.20 (phenylalanine dehydrogenase)
Source identifiers: SABIO-RK 9689
MetaNetX MNXR133913
